glucuronide carrier protein
KEGG ortholog K16139
Symbol: uidB, gusB

Genes in model organisms:
Escherichia coli K-12 MG1655: uidB
